Category: class a rhodopsin sensory opsins
Organism: Homo sapiens
Source: GPCRdb, functional category of intercellular communication
Parent category: receptor

Members (8):
- OPN1LW, OPN1MW, OPN1SW, OPN3, OPN4, OPN5, RHO, RRH